Bacillus subtilis 168: enzymatic reactions outside pathways, EC 4.2

Source: BsubCyc

Reactions:
- D-ribose 5-phosphate + uracil <=> H2O + pseudouridine 5'-phosphate (EC 4.2.1.70; RXN0-5398)
   enzyme: pseudouridylate synthase I, encoded by truA (BSU01480)
   enzyme: pseudouridine synthase, encoded by rluB (BSU23160)
   enzyme: putative 16S pseudouridylate synthase, encoded by ytzG (BSU30035)
- hydrogen carbonate + H+ <=> CO2 + H2O (EC 4.2.1.1; RXN0-5224)
   enzyme: putative carbonic anhydrase, encoded by ybcF (BSU01860), yvdA (BSU34670)
   enzyme: carbonic anhydrase, encoded by ytiB (BSU30690)
- H+ + prephenate <=> 2-oxo-3-phenylpropanoate + H2O + CO2 (EC 4.2.1.51; PREPHENATEDEHYDRAT-RXN)
   enzyme: prephenate dehydratase, encoded by pheA (BSU27900)
- dihydroxyacetone phosphate <=> methylglyoxal + phosphate (EC 4.2.3.3; METHGLYSYN-RXN)
   enzyme: methylglyoxal synthase, encoded by mgsA (BSU22480)
- a pectate <=> a pectate + an unsaturated pectate oligosaccharide (EC 4.2.2.2; 4.2.2.2-RXN)
   enzyme: secreted pectate lyase, encoded by pelC (BSU34950)
   enzyme: putative pectate lyase, encoded by ywoF (BSU36460)
   enzyme: pectate lyase, encoded by pel (BSU07560)
- CDP-α-D-glucose <=> H2O + CDP-4-dehydro-6-deoxy-D-glucose (EC 4.2.1.45; CDP-GLUCOSE-46-DEHYDRATASE-RXN)
   enzyme: CDP-glucose 4,6-dehydratase, encoded by yfnG (BSU07280); evidence: computational, PMID 22960854
- (S)-NADHX + ADP => H+ + NADH + AMP + phosphate (EC 4.2.1.136; RXN0-6727)
   enzyme: NAD(P)HX dehydratase, encoded by yxkO (BSU38720); evidence: experimental, PMID 22940582
- a pectin <=> an oligosaccharide with 4-deoxy-6-O-methyl-α-D-galact-4-enuronate end + a pectin (EC 4.2.2.10; 4.2.2.10-RXN)
   enzyme: pectin lyase, encoded by pelB (BSU18650)
- H+ + (R)-lactate <=> methylglyoxal + H2O (EC 4.2.1.130; GLYOXIII-RXN)
   enzyme: glyoxalase III, encoded by yfkM (BSU07850), yraA (BSU27020), ydeA (BSU05110); evidence: computational, PMID 24330391
- carbonic acid <=> H2O + CO2 (EC 4.2.1.1; CARBODEHYDRAT-RXN)
   enzyme: putative carbonic anhydrase, encoded by ybcF (BSU01860), yvdA (BSU34670)
   enzyme: carbonic anhydrase, encoded by ytiB (BSU30690)
- (1S,2R)-1-C-(indol-3-yl)glycerol 3-phosphate + L-serine <=> L-tryptophan + H2O + D-glyceraldehyde 3-phosphate (EC 4.2.1.20; TRYPSYN-RXN)
   enzyme: tryptophan synthase, encoded by trpA (BSU22630) + trpB (BSU22640)
- a DNA containing an apurinic/apyrimidinic site <=> a 5'-phosphopolynucleotide + a DNA with 3'-terminal unsaturated sugar (EC 4.2.99.18; 4.2.99.18-RXN)
   enzyme: type IV apurinic/apyrimidinic endonuclease, encoded by nfo (BSU25130)
   enzyme: formamidopyrimidine-DNA glycosidase, encoded by mutM (BSU29080)
   enzyme: endonuclease III, encoded by nth (BSU22340)
- a pyrimidine base lesion in DNA <=> an apyrimidinic site in DNA (EC 4.2.99.18; RXN0-2601)
   enzyme: type IV apurinic/apyrimidinic endonuclease, encoded by nfo (BSU25130)
   enzyme: formamidopyrimidine-DNA glycosidase, encoded by mutM (BSU29080)
   enzyme: endonuclease III, encoded by nth (BSU22340)
